# HNRNPR (heterogeneous nuclear ribonucleoprotein R)

Organism: Homo sapiens
Source: OmniPath curated transcription factor targets

Targets, with the resources that list them (1):
- ASCL1 (achaete-scute family bHLH transcription factor 1): TRRUST; PMID 25124043
